Amino acid transport defects (IEMs)
Homo sapiens pathway, WikiPathways WP5029
Classified as: Hartnup disease; lysinuric protein intolerance pathway; kidney cell; iminoglycinuria pathway; Hartnup disease pathway; cystinuria; cystinuria pathway; lysinuric protein intolerance; inborn error amino acid transport disorder pathway; dicarboxylic aminoaciduria; iminoglycinuria

Within the group of aminoacidurias, several renal amino acid transporters involved in reabsorption might be affected; this absorption takes place in the proximal convoluted tubule (PCT). This pathway presents four of these disorders, which proteins involved in the apical surface and one disorder where the protein is located at the basolateral surface of the renal tubule. One of these disorders, iminoglycinuria, is seen as a benign disease.


This pathway was inspired by Chapter 6 (edition 4) of the book of Blau (ISBN 3642403360 (978-3642403361)).

Steps of the pathway (the order is not curated; it follows the arrows of the diagram):
1. Acidic AA (L-glutamate, L-aspartate, D-aspartate, H⁺) is linked to Acidic AA (H⁺, L-glutamate, L-aspartate, D-aspartate) (catalysed by SLC1A1; linked disease: Dicarboxylic amino aciduria (DA); PMID 7914198, 7521911, 8857541, 26690923, 21123949)
2. L-cysteine is linked to L-cysteine [apical surface of renal tubule] (catalysed by SLC1A1; linked disease: Dicarboxylic amino aciduria (DA); PMID 21123949)
3. K⁺ [apical surface of renal tubule] is linked to K⁺ (also taking part, side not shown in the drawing: 3 Na⁺, 3 Na⁺ [apical surface of renal tubule]; catalysed by SLC1A1; PMID 7521911, 8857541, 26690923)
4. Imino AA (H⁺, Glycine, Proline) is linked to Imino AA (H⁺, Glycine, Proline) (catalysed by SLC36A2 [apical surface of renal tubule]; linked disease: Iminoglycinuria)
5. Basic AA [apical surface of renal tubule] is linked to Basic AA (also taking part, side not shown in the drawing: Neutral AA (Na⁺); catalysed by SLC7A7 [apical surface of renal tubule]; linked disease: Lysinuric protein intolerance (LPI))
6. (Proline, Cl⁻, 2 Na⁺) is linked to (Proline, Cl⁻, 2 Na⁺) (catalysed by SLC6A20 [apical surface of renal tubule]; linked disease: Iminoglycinuria)
7. SLC3A2 [apical surface of renal tubule] binds SLC7A7 [apical surface of renal tubule] (disulfide bond)
8. TMEM27 (CLTRN) [apical surface of renal tubule] binds SLC6A19 [apical surface of renal tubule] (PMID 19185582)
9. SLC6A19 [apical surface of renal tubule] -> Iminoglycinuria (dashed line)
10. Neutral AA (Alanine, Na⁺, Asparagine, Cysteine, Glutamine, Glycine, Isoleucine, Leucine, Methionine, Phenylalanine, Proline, Serine, Threonine, Tryptophan, Tyrosine, Valine) is linked to Neutral AA (Alanine, Na⁺, Asparagine, Cysteine, Glutamine, Glycine, Isoleucine, Leucine, Methionine, Phenylalanine, Proline, Serine, Threonine, Tryptophan, Tyrosine, Valine) (catalysed by SLC6A19 [apical surface of renal tubule]; linked disease: Hartnup disorder (HD))
11. SLC3A1 [apical surface of renal tubule] binds SLC7A9 [apical surface of renal tubule] (disulfide bond)
12. SLC3A1 [apical surface of renal tubule] stimulates SLC7A9 [apical surface of renal tubule] ("May function as an activator of SLC7A9 and be involved in the high-affinity reabsorption of cystine in the kidney tubule." [https://www.uniprot.org/uniprot/Q07837])
13. Basic AA (Arginine, Lysine, Histidine) is linked to Basic AA (Arginine, Lysine, Histidine) (also taking part, side not shown in the drawing: Cystine, Cystine [apical surface of renal tubule]; catalysed by SLC7A9 [apical surface of renal tubule]; with Neutral AA [apical surface of renal tubule], Neutral AA; linked disease: Cystinuria)

Gene products (9): SLC7A7, SLC1A1, SLC36A2, SLC6A20, SLC6A19, CLTRN, SLC3A1, SLC7A9, SLC3A2

Small molecules: L-cysteine, 3 Na⁺, Cystine, L-glutamate, K⁺, Alanine, H⁺, L-aspartate, D-aspartate, Glycine, Proline, Cl⁻, 2 Na⁺, Na⁺, Asparagine, Cysteine, Glutamine, Isoleucine, Leucine, Methionine, Phenylalanine, Serine, Threonine, Tryptophan, Tyrosine, Valine, Arginine, Lysine, Histidine

Diagram labels: Tubulus lumen; Basolateral surface of renal tubule; Apical surface of renal tubule
Notes on components:
- K⁺: Potassium ion
- SLC3A2: Annotation basis: "The heterodimer formed by SLC3A2 and SLC7A6 or SLC3A2 and SLC7A7 mediates the uptake of dibasic amino acids (PubMed:9829974, PubMed:10903140)." Source: UniProt
Literature for components:
- L-glutamate: PMID 21123949
- L-aspartate: PMID 21123949
References:
- Kanai Y et al. (1994) The neuronal and epithelial human high affinity glutamate transporter. Insights into structure and mechanism of transport. J Biol Chem. PMID 7914198
- Feliubadaló L et al. (1999) Non-type I cystinuria caused by mutations in SLC7A9, encoding a subunit (bo,+AT) of rBAT. Nat Genet. PMID 10471498
- Arriza JL et al. (1994) Functional comparisons of three glutamate transporter subtypes cloned from human motor cortex. J Neurosci. PMID 7521911
- Pfeiffer R et al. (1999) Luminal heterodimeric amino acid transporter defective in cystinuria. Mol Biol Cell. PMID 10588648
- Abousaab A et al. (2016) Caveolin-1 Sensitivity of Excitatory Amino Acid Transporters EAAT1, EAAT2, EAAT3, and EAAT4. J Membr Biol. PMID 26690923
- Bailey CG et al. (2011) Loss-of-function mutations in the glutamate transporter SLC1A1 cause human dicarboxylic aminoaciduria. J Clin Invest. PMID 21123949
- Camargo SM et al. (2009) Tissue-specific amino acid transporter partners ACE2 and collectrin differentially interact with hartnup mutations. Gastroenterology. PMID 19185582
- Shigeta Y et al. (2006) A novel missense mutation of SLC7A9 frequent in Japanese cystinuria cases affecting the C-terminus of the transporter. Kidney Int. PMID 16609684
- Nenad Blau et al. (2014) Physician's Guide to the Diagnosis, Treatment, and Follow-Up of Inherited Metabolic Diseases Springer. ISBN 9783642403361
- Zerangue N et al. (1996) Flux coupling in a neuronal glutamate transporter. Nature. PMID 8857541